A biosynthetic gene cluster
Organism: Streptomyces somaliensis (NCBI taxon 78355)
Biosynthetic class: PKS
Locus: KU534995.1
Annotation: completeness unknown, quality questionable.

Genes, in cluster order
- AMN08997.1 (88 aa, + strand): hypothetical protein
- AMN08998.1 (63 aa, + strand): hypothetical protein
- AMN08999.1 (70 aa, + strand): hypothetical protein
- vlpA (AMN09000.1; 350 aa, - strand): polyketide synthase. predicted role: biosynthetic; domains Chal_sti_synt_N, Chal_sti_synt_C
- vlpB (AMN09001.1; 272 aa, - strand): transcriptional regulator
- orf1 (AMN09002.1; 158 aa, - strand): hypothetical protein
- orf2 (AMN09003.1; 76 aa, - strand): hypothetical protein

References: PMID 29650021

This cluster makes violapyrone B (MIBiG BGC0001905).

Compounds
- violapyrone B: bioactivity: antiviral